Organism: Homo sapiens

Regulation collected from pathway and interaction resources:
AR (Androgen receptor) regulates transcription of [this gene product] [HTRIdb; PMID 20610535]

Intercellular roles and location: intracellular

Target: C19orf47
Identifier: Q8N9M1
Protein name: Uncharacterized protein C19orf47